Pathway figure: Structural Characterization and Anti-Colitis Mechanisms of Polygonatum sibiricum Polysaccharides via Modulation of Neutrophil Extracellular Traps (NETs)—Macrophage Crosstalk
Paper: Structural Characterization and Anti-Colitis Mechanisms of Polygonatum sibiricum Polysaccharides via Modulation of Neutrophil Extracellular Traps (NETs)—Macrophage Crosstalk. Jiaman Xu, et al. Nutrients. 2026 Apr;18(7). PMC13074318, F11
Automatic matches of the figure's words to Homo sapiens gene names (unchecked): AIMP2, SPINK5, LINC00689, TLR4, IRF6, NFKBIA, NFKB1, RELA, SYT1, GORASP1, WNK1, MAPK1, MAPK3, MAPK11, MAPK12, MAPK13, MAPK14, MAPK8, MAPK9, MAPK10, CRK, GRAP2, AHSA1, POLDIP2, EPHB2, ATF2, GDNF, SIK1, JUN, TNF, IL6

Caption: Schematic diagram depicting the mechanisms through which PSP-1b inhibits LPS/NET-induced inflammation via downregulation of the TLR4/MAPK/NF-κB signaling pathway
